A human gene variant entry

## Variations
* polymorphism; OmimVar: 211100

## Networks
* Blood group carbohydrate antigen biosynthesis (nt06035)

The variant described above: FUT1 H allele
KEGG variant 2523v1, Homo sapiens
Type: 
Gene: FUT1  galactoside alpha-(1,2)-fucosyltransferase 1

## References
* Larsen RD et al. Molecular cloning, sequence, and expression of a human GDP-L-fucose:beta-D-galactoside 2-alpha-L-fucosyltransferase cDNA that can form the H blood group antigen. Proc Natl Acad Sci U S A 87:6674-8 (1990) PMID:2118655
